Candidate Homo sapiens genes, from OCR of the figure and alias matching: AIMP2, IGF1, ANGPT2, VPS51, EDN1, FZD4, NMUR1, LPAR3, LGR6, MRGPRX3, MRGPRX4, GPR151, OXER1, GPRC6A, MRGPRX1, VN1R17P, GPR166P, GRM1, GRM2, GRM3, GRM4, GRM5, GRM6, GRM7, GRM8, CASR, GABBR1, GABBR2, GPR156, GPR158, GPR179, GPRC5A, GPRC5B, GPRC5C, GPRC5D, GNAQ, PIK3CA, PIK3CB, PIK3CD, PIK3CG, PIK3R3, PIK3R4, PIK3R5, PIK3R6, PIK3R1, PIK3R2, MAPK8, MAPK9, MAPK10, CRK, MAPK14, MAPK1, GRAP2, AHSA1, POLDIP2, MAPK11, MAPK12, MAPK13, PRKCB, MAPK3, AKT1, AKT2, AKT3

Caption: Schematic illustrates physiological and pathological signaling cascades. A physiological stimulus acting via the IGF1-PI3K(p110α) pathway may inhibit signaling molecules downstream of GPCRs activated by pathological stimuli. Ang II, angiotensin II. Dotted line indicates it may not be a direct interaction. * indicates differential regulation of Akt by GPCRs vs. RTKs ().
Paper: Protective effects of exercise and phosphoinositide 3-kinase(p110α) signaling in dilated and hypertrophic cardiomyopathy. Julie R. McMullen, et al. Proc Natl Acad Sci U S A. 2007 Jan 9;104(2):612-617. PMC1766433, F8
Pathway figure: Schematic illustrates physiological and pathological signaling cascades
